Pathway: coenzyme A biosynthesis
Organism: Burkholderia ambifaria (strain ATCC BAA-244 / DSM 16087 / CCUG 44356 / LMG 19182 / AMMD) (Burkholderia cepacia (strain AMMD))

Class: Cofactor biosynthesis

Sub-pathway: CoA from (R)-pantothenate
Step 1 of 5: Type III pantothenate kinase, gene coaX (Bamb_2954), UniProt Q0BBG3, EC 2.7.1.33
  (R)-pantothenate + ATP = (R)-4'-phosphopantothenate + ADP + H(+) [RHEA:16373]
  Cofactors: NH4(+), K(+)
  Location: Cytoplasm
  Evidence for the pathway: by sequence model
Step 4 of 5: Phosphopantetheine adenylyltransferase, gene coaD (Bamb_2867), UniProt Q0BBQ0, EC 2.7.7.3
  (R)-4'-phosphopantetheine + ATP + H(+) = 3'-dephospho-CoA + diphosphate [RHEA:19801]
  Cofactors: Mg(2+)
  Location: Cytoplasm
  Evidence for the pathway: by sequence model
